Reaction catalysed:
- a 2,3-saturated acyl-[ACP] + NADP(+) = a (2E)-enoyl-[ACP] + NADPH + H(+)
Rhea reactions: a 2,3-saturated acyl-[ACP] + NADP(+) = a (2E)-enoyl-[ACP] + NADPH + H(+) (RHEA:22564)
Pathways recorded on its proteins:
- Lipid metabolism; fatty acid biosynthesis (7)

Swiss-Prot proteins (7 in 7 organisms):
- Bos taurus (Bovine): FASN (Q71SP7)
- Gallus gallus (Chicken): FASN (P12276)
- Homo sapiens (Human): FASN (P49327)
- Mus musculus (Mouse): Fasn (P19096)
- Rattus norvegicus (Rat): Fasn (P12785)
- Staphylococcus aureus (strain MRSA252): fabI (Q6GI75)
- Staphylococcus aureus (strain NCTC 8325 / PS 47): fabI (Q2FZQ3)

This is EC 1.3.1.39, enoyl-[acyl-carrier-protein] reductase (NADPH, Re-specific).
Other names: acyl-ACP dehydrogenase; enoyl-[acyl-carrier-protein] reductase (NADPH, A-specific)
Class: Oxidoreductases (EC 1.-.-.-) > Acting on the CH-CH group of donors (EC 1.3.-.-) > With NAD(+) or NADP(+) as acceptor (EC 1.3.1.-)
Comments:
- This enzyme completes each cycle of fatty acid elongation by catalyzing the stereospecific reduction of the double bond at position 2 of a growing fatty acid chain, while linked to an acyl-carrier protein.
- It is one of the activities of EC 2.3.1.85.
- The mammalian enzyme is Re-specific with respect to NADP(+) (cf. EC 1.3.1.10 and and EC 1.3.1.104).
